# SHARP-CtBP1-CtIP-RBP-Jkappa corepressor complex

Organism: Homo sapiens
Source: CORUM
Purification: affinity chromatography technology; transcriptional complementation assay
Reference: PMID 16287852

The corepressor complex containing CtIP/CtBP probably facilitates RBP-Jkappa/SHARP-mediated repression of Notch target genes.

Subunits (4):
- CTBP1 (C-terminal binding protein 1): C-terminal-binding protein 1
- RBBP8 (RB binding protein 8, endonuclease): DNA endonuclease RBBP8
- RBPJ (recombination signal binding protein for immunoglobulin kappa J region): Recombining binding protein suppressor of hairless
- SPEN (spen family transcriptional repressor): Msx2-interacting protein

Functions: DNA binding; nucleus; Notch signaling pathway; negative regulation of DNA-templated transcription
